A KEGG ortholog group

## Diseases
  Cone-rod dystrophy and hearing loss (H02135)

## Functional classification
  KEGG Orthology (KO) > Brite Hierarchies > Protein families: genetic information processing > Chromosome and associated proteins
  KEGG Orthology (KO) > Brite Hierarchies > Protein families: signaling and cellular processes > Cilium and associated proteins
  Chromosome and associated proteins > Eukaryotic type > Centrosome formation proteins > Centriole proteins
  Cilium and associated proteins > Other cilia and associated proteins > Other cilium assembly proteins

Name of this ortholog: centrosomal protein CEP250
KEGG ortholog K16464
Symbol: CEP250, CNAP1

## Genes in model organisms
  Homo sapiens (human): CEP250
  Mus musculus (house mouse): Cep250
  Rattus norvegicus (rat): Cep250
  Danio rerio (zebrafish): si:dkey-230p4.1

## References
  Kim K et al. A novel function of CEP135 as a platform protein of C-NAP1 for its centriolar localization. Exp Cell Res 314:3692-700 (2008) doi:10.1016/j.yexcr.2008.09.016
